Possible Homo sapiens genes, matched automatically to the figure's text: ACSS2, ACLY, HLA-DRB1, IDH1, HMGCR, AHCY, ICMT, KLHL27, RCE1, RHOA

Caption: Overview of metabolic pathways connected to protein prenylation. Citrate generated from glutamine or the tricarboxylic acid cycle (TCA cycle) is cleaved by ATP-citrate lyase (ACLY) to acetyl-CoA and oxaloacetate. Acetyl-CoA can also be synthesized by cytoplasmic acetyl-CoA synthetase (ACSS2) from exogenous acetate. Acetyl-CoA, can be carboxylated to malonyl-CoA, to produce fatty acids (FA). Lipids can also be incorporated through exogenous uptake. Alternatively, acetyl-CoA enters the mevalonate pathway, where three molecules are condensed in a two-step reaction to produce 3-hydroxy-3-methylglutaryl CoA (HMG-CoA). HMG-CoA is then reduced by 3-hydroxy-3-methylglutaryl-CoA reductase (HMGCR) to produce mevalonate. Mevalonate is then converted into isopentenyl-diphosphate (IPP) through a series of enzymatic steps. IPP serves as a monomeric unit for the consequent synthesis of farnesyl diphosphate (FPP), geranylgeranyl diphosphate (GGPP) and other downstream metabolites (cholesterol, dolichol, coenzyme Q10, heme A, etc.). The isoprenoid moiety of FPP or GGPP may be covalently attached to cysteine residues on the carboxyl terminus of some proteins, in the first step of the protein prenylation pathway. For example, the activity of RHOA is regulated by geranylgeranylation, which localizes RHOA to the plasma membrane. RHOA promotes the nuclear localization and activity of the Yes-associated protein (YAP) and transcriptional co-activator with PDZ-binding motif (TAZ). Gain of function p53 mutants (mut p53) functionally interact with sterol regulatory element binding proteins (SREBPs) to drive increased expression of mevalonate pathway genes. In contrast, wild type p53 (wt p53) represses the mevalonate pathway genes through inhibition of SREBP-2 maturation, as a consequence of transcriptional induction of ATP binding cassette subfamily A member 1 (ABCA1). Additionally, p53 point mutants can induce isoprenylcysteine carboxymethyltransferase (ICMT) expression, while wt p53 exerts the opposite effect, through transcriptional repression. ICMT catalyzes protein carboxymethylation, the last step of the protein prenylation pathway. The methyl donor in this reaction is S-adenosyl methionine (SAM), which is produced from the essential aminoacid methionine in the rate-limiting reaction catalyzed by methionine adenosyl transferase (MAT). SAM is transformed into S-adenosyl homocysteine (SAH), which can be used to regenerate methionine through the methionine cycle. Homocysteine can be derived to the transsulfuration pathway (TSP) to synthesize glutathione (GSH). Dashed arrows represent multiple enzymatic steps. Indications on reversibility of enzymatic reactions and subcellular localization of some enzymes have been omitted for simplicity. Enzymes known to be regulated by SREBPs are shown in blue. IDH1, isocitrate dehydrogenase 1; α-KG, α-ketoglutarate; FFTase, farnesyl transferase; GGTaseI, geranylgeranyl transferase 1; RCE1, RAS converting enzyme 1; AHCY, adenosylhomocysteinase; MS, methionine synthase; 5-MTHF, 5-methyltetrahydrofolate; GSSG, oxidized glutathione; TF, transcription factors.
Paper: Beyond the Mevalonate Pathway: Control of Post-Prenylation Processing by Mutant p53. Carla M Borini Etichetti, et al. Front Oncol. 2020;10:595034. PMC7674641, Figure 1
Pathway figure: Metabolic pathways connected to protein prenylation
